DNA-3-methyladenine glycosylase I (EC 3.2.2.20): catalytic mechanism

DNA glycosylases are able to remove bases from DNA by hydrolysing the glycosidic bond between the ribose sugar and the base. This enables specific glycosylases to correct particular defects in DNA such as mispairing or the insertion of a base analogue, making them of particular interest towards an understanding of DNA repair in cells. 3-methyladenine DNA glycosylase I is able to recognise the cationic base 3-methyladenine and remove it wherever it occurs in the sequence. As part of the HhH-GPD superfamily of DNA glycosylases, which includes well characterised members such as MutY, it works by a monofunctional mechanism to remove a purine, resulting in a relatively low rate enhancement of between 10 and 20 times the rate of spontaneous hydrolysis. Unlike other glycosylases that have a HhH motif, 3-methyladenine DNA glycosylase I does not have a conserved aspartate, indicating an alternative base excision mechanism is in place.
Reference protein: DNA-3-methyladenine glycosylase 1, tag (P05100) of Escherichia coli (strain K12)
Reaction: water (CHEBI:15377) + 3-methyladenine DNA (CHEBI:137218) => 3-methyladenine (CHEBI:38635) + DNA without the base (CHEBI:137219) + hydron (CHEBI:15378)

Catalytic residues:
- Trp46 (Trp46 in PDB 1p7m chain A, CATH 1.10.340.30): electrostatic stabiliser, van der waals interaction
- Tyr16 (Tyr16 in PDB 1p7m chain A, CATH 1.10.340.30): electrostatic stabiliser, hydrogen bond acceptor, hydrogen bond donor
- Glu38 (Glu38 in PDB 1p7m chain A, CATH 1.10.340.30): electrostatic stabiliser, hydrogen bond acceptor, hydrogen bond donor

Mechanism proposal 1 (rating 3 of 3): The reaction proceeds via hydrolysis of the glycosidic bond by nucleophilic attack on C1' of the ribose sugar, freeing the base from the sugar phosphate backbone. As the breaking of the glycosidic bond results in a negative charge developing on the N9 of the base, the transition state is overall neutral on the base. This distorts the structure of the base sufficiently so that hydrogen bonds between Glu38 and the N6 and N7 of 3mA become optimal, as do bonds between Tyr 16 and N1. Moreover, the distance between the base and Trp 46 becomes optimal for van der waal's forces. This stabilisation of the transition state means that the glycosidic bond is weakened, so hydrolysis is enhanced.
Step 1. 
Chemical components: overall reactant used, overall product formed, bimolecular nucleophilic substitution
References: DNA glycosylase recognition and catalysis (PMID:15102448); Solution Structure and Base Perturbation Studies Reveal a Novel Mode of Alkylated Base Recognition by 3-Methyladenine DNA Glycosylase I (PMID:13129925); DNA damage recognition and repair by 3-methyladenine DNA glycosylase I (TAG). (PMID:17410210)
